Curated chemical-gene interactions, Comparative Toxicogenomics Database
Organism: Cavia

The compound results in increased secretion of protein:
- CALCA (PMID 8872350)

Compound: capsinolol (MeSH C104667)
